Caption: (A) In red: the rod bipolar (RB) pathway. Rods make synapses onto RBs (Ai), which make synapses onto AIIs (Aii). AIIs make glycinergic synapses (Aiii) onto the terminals of some OFF cone bipolar (CB) cells and onto the dendrites of some OFF ganglion cells (GCs). AIIs are coupled by electrical synapses to the terminals of ON CBs, which make glutamatergic synapses onto ON GCs (Av). The AMPAR antagonist DNQX blocks transmission from RBs to AIIs (Aii).(B) In blue: rods are coupled electrically to cones by gap junctions (Bi), and cones make synapses onto ON and OFF CBs (Bii). Depolarization of the ON CB by the cone not only drives glutamatergic transmission to ON GCs (Biii); it also depolarizes AIIs via the electrical synapse (Biv) and thereby elicits glycinergic transmission to OFF GCs and, perhaps, OFF CBs (Bv). Signaling from cones to OFF GCs via the AII (Bi→Bii→Biv→Bv) is preserved in the presence of DNQX. OFF CBs make glutamatergic synapses onto OFF GCs (Bvi). (C) In green: rods make direct chemical synapses onto some types of OFF CB (Ci), which in turn contact OFF GCs (Cii). Transmission through this pathway is blocked by DNQX.
Paper: Adaptation to background light enables contrast coding at rod bipolar cell synapses. Jiang-Bin Ke, et al. Neuron. ;81(2):388-401. PMC4267681, F1
Pathway figure: Adaptation to background light enables contrast coding at rod bipolar cell synapses
